Phenindione
Mus musculus, Comparative Toxicogenomics Database, MeSH D010630

Interactions in context:
- [Phenindione results in decreased activity of NQO1 protein] which results in increased abundance of aristolochic acid I (PMID 21613233)
- [Phenindione results in decreased activity of NQO1 protein] which results in increased abundance of aristolochic acid I metabolite (PMID 21613233)
